Chang2011_MetabolicNetworkReconstruction_ChlamydomonasReinhardtii (BioModels MODEL1106200000): Transport, extracellular
Organism: Chlamydomonas reinhardtii
65 reactions and 40 genes.

1. nucleobase transport, fluorouracil (extracellular)
   5-Fluorouracil [extra-organism] ⇌ 5-Fluorouracil [cytosol]
   Genes: CRv4_Au5.s10.g312.t1 or CRv4_Au5.s10.g494.t1 or CRv4_Au5.s10.g498.t1 or CRv4_Au5.s6.g13513.t1 or CRv4_Au5.s22.g9816.t1 or CRv4_Au5.s46.g11917.t1

2. 5-Formyltetrahydrofolate uptake carrier, plasma membrane
   5-Formyltetrahydrofolate [extra-organism] + H+ [extra-organism] ⇌ 5-Formyltetrahydrofolate [cytosol] + H+ [cytosol]
   Genes: CRv4_Au5.s1.g1126.t1

3. nucleobase transport, 6-mercaptopurine (extracellular)
   6-Mercaptopurine [extra-organism] ⇌ 6-Mercaptopurine [cytosol]
   Genes: CRv4_Au5.s10.g312.t1 or CRv4_Au5.s10.g494.t1 or CRv4_Au5.s10.g498.t1 or CRv4_Au5.s6.g13513.t1 or CRv4_Au5.s22.g9816.t1 or CRv4_Au5.s46.g11917.t1

4. acetate transport in via proton symport
   Acetate [extra-organism] ⇌ Acetate [cytosol]

5. adenine transport via diffusion
   Adenine [extra-organism] ⇌ Adenine [cytosol]

6. acetamide transport, extracellular
   acetamide [extra-organism] ⇌ acetamide [cytosol]

7. allantoin transport via diffusion
   Allantoin [extra-organism] ⇌ Allantoin [cytosol]

8. allantoate transport via diffusion
   Allantoate [extra-organism] ⇌ Allantoate [cytosol]

9. arginine transport, extracellular
   L-Arginine [extra-organism] ⇌ L-Arginine [cytosol]

10. citalopram transport (extracellular)
   Citalopram [extra-organism] ⇌ Citalopram [cytosol]

11. CO2 transport, extracellular
   CO2 [extra-organism] ⇌ CO2 [cytosol]

12. D-lactate transport out via proton symport
   H+ [cytosol] + D-Lactate [cytosol] → H+ [extra-organism] + D-Lactate [extra-organism]

13. ethanol transport output via diffusion
   Ethanol [cytosol] → Ethanol [extra-organism]

14. ferrous iron uptake (GTP-dependent), plasma membrane
   Fe2+ [extra-organism] + GTP [cytosol] + H2O [cytosol] → Fe2+ [cytosol] + GDP [cytosol] + H+ [cytosol] + Phosphate [cytosol]
   Genes: CRv4_Au5.s1.g2332.t1 or CRv4_Au5.s1.g2332.t2 or CRv4_Au5.s3.g10595.t1

15. ferric iron uptake, plasma membrane
   Fe3+ [extra-organism] → Fe3+ [cytosol]
   Genes: CRv4_Au5.s3.g10986.t1 or CRv4_Au5.s1.g1600.t1

16. ferric iron updtake (oxidizing), plasma membrane, EC 1.16.3.1
   4 Fe2+ [extra-organism] + 4 H+ [extra-organism] + O2 [extra-organism] → 4 Fe3+ [cytosol] + 2 H2O [extra-organism]
   Genes: CRv4_Au5.s2.g8766.t1

17. formate transport out via proton symport
   Formate [cytosol] + H+ [cytosol] → Formate [extra-organism] + H+ [extra-organism]
   Genes: CRv4_Au5.s1.g1213.t1 or CRv4_Au5.s3.g11354.t1 or CRv4_Au5.s7.g14150.t1

18. L-glutamine transport via diffusion
   L-Glutamine [extra-organism] ⇌ L-Glutamine [cytosol]

19. glycolate transport via diffusion
   Glycolate [extra-organism] ⇌ Glycolate [cytosol]

20. guanine transport via diffusion
   Guanine [extra-organism] ⇌ Guanine [cytosol]

21. H2O transport, extracellular
   H2O [extra-organism] ⇌ H2O [cytosol]
   Genes: CRv4_Au5.s12.g4049.t1 or CRv4_Au5.s17.g7269.t1

22. hydrogen transport
   H2 [cytosol] → H2 [extra-organism]

23. H+-ATPase
   ATP [cytosol] + H2O [cytosol] → ADP [cytosol] + H+ [extra-organism] + Phosphate [cytosol]
   Genes: CRv4_Au5.s10.g819.t1 or CRv4_Au5.s3.g10443.t1

24. hco3 transport
   H+ [extra-organism] + Bicarbonate [extra-organism] → H+ [cytosol] + Bicarbonate [cytosol]

25. Amino acid transporter (his-L), extracellular
   H+ [extra-organism] + L-Histidine [extra-organism] ⇌ H+ [cytosol] + L-Histidine [cytosol]
   Genes: CRv4_Au5.s1.g1788.t1 or CRv4_Au5.s7.g14019.t1

26. hypoxanthine transport via diffusion
   Hypoxanthine [extra-organism] ⇌ Hypoxanthine [cytosol]

27. L-leucine transport via diffusion
   L-Leucine [extra-organism] ⇌ L-Leucine [cytosol]

28. lidocaine transport (extracellular)
   Lidocaine [extra-organism] ⇌ Lidocaine [cytosol]

29. monoethylglycinexylidide transport (extracellular)
   Monoethylglycinexylidide [extra-organism] ⇌ Monoethylglycinexylidide [cytosol]

30. Divalent cation (Mg2+) transport system, extracellular
   Magnesium [extra-organism] ⇌ Magnesium [cytosol]
   Genes: CRv4_Au5.s13.g4356.t1

31. ammonia transport, extracellular
   H+ [extra-organism] + Ammonium [extra-organism] ⇌ H+ [cytosol] + Ammonium [cytosol]

32. nitrite transport, extracellular
   Nitrite [extra-organism] ⇌ Nitrite [cytosol]
   Genes: CRv4_Au5.s2.g9015.t2 or CRv4_Au5.s9.g15392.t1 or CRv4_Au5.s9.g15690.t1

33. nitrate transport, extracellular
   Nitrate [extra-organism] ⇌ Nitrate [cytosol]
   Genes: CRv4_Au5.s2.g9015.t2 or CRv4_Au5.s9.g15392.t1 or CRv4_Au5.s9.g15690.t1

34. O2 transport in via diffusion
   O2 [extra-organism] ⇌ O2 [cytosol]

35. ornithine transport via diffusion
   L-Ornithine [extra-organism] ⇌ L-Ornithine [cytosol]

36. Aminophospholipid translocase (pail18111Z160), extracellular
   ATP [cytosol] + H2O [cytosol] + 1-Phosphatidyl-D-myo-inositol (1-(11Z)-octadecenoyl,2-hexadecanoyl, 18:1(11Z)/16:0) [cytosol] → ADP [cytosol] + H+ [cytosol] + 1-Phosphatidyl-D-myo-inositol (1-(11Z)-octadecenoyl,2-hexadecanoyl, 18:1(11Z)/16:0) [extra-organism] + Phosphate [cytosol]
   Genes: CRv4_Au5.s12.g3783.t1 or CRv4_Au5.s12.g3784.t1 or CRv4_Au5.s16.g6192.t1

37. Aminophospholipid translocase (pail1819Z160), extracellular
   ATP [cytosol] + H2O [cytosol] + 1-Phosphatidyl-D-myo-inositol (1-(9Z)-octadecenoyl,2-hexadecanoyl, 18:1(9Z)/16:0) [cytosol] → ADP [cytosol] + H+ [cytosol] + 1-Phosphatidyl-D-myo-inositol (1-(9Z)-octadecenoyl,2-hexadecanoyl, 18:1(9Z)/16:0) [extra-organism] + Phosphate [cytosol]
   Genes: CRv4_Au5.s12.g3783.t1 or CRv4_Au5.s12.g3784.t1 or CRv4_Au5.s16.g6192.t1

38. Aminophospholipid translocase (pe1801819Z), extracellular
   ATP [cytosol] + H2O [cytosol] + phosphatidylethanolamine (18:0/18:1(9Z)) [cytosol] → ADP [cytosol] + H+ [cytosol] + phosphatidylethanolamine (18:0/18:1(9Z)) [extra-organism] + Phosphate [cytosol]
   Genes: CRv4_Au5.s12.g3783.t1 or CRv4_Au5.s12.g3784.t1 or CRv4_Au5.s16.g6192.t1

39. Aminophospholipid translocase (pe1801829Z12Z), extracellular
   ATP [cytosol] + H2O [cytosol] + phosphatidylethanolamine (18:0/18:2(9Z,12Z)) [cytosol] → ADP [cytosol] + H+ [cytosol] + phosphatidylethanolamine (18:0/18:2(9Z,12Z)) [extra-organism] + Phosphate [cytosol]
   Genes: CRv4_Au5.s12.g3783.t1 or CRv4_Au5.s12.g3784.t1 or CRv4_Au5.s16.g6192.t1

40. Aminophospholipid translocase (pe1801835Z9Z12Z), extracellular
   ATP [cytosol] + H2O [cytosol] + phosphatidylethanolamine (18:0/18:3(5Z,9Z,12Z)) [cytosol] → ADP [cytosol] + H+ [cytosol] + phosphatidylethanolamine (18:0/18:3(5Z,9Z,12Z)) [extra-organism] + Phosphate [cytosol]
   Genes: CRv4_Au5.s12.g3783.t1 or CRv4_Au5.s12.g3784.t1 or CRv4_Au5.s16.g6192.t1

41. Aminophospholipid translocase (pe1801845Z9Z12Z15Z), extracellular
   ATP [cytosol] + H2O [cytosol] + phosphatidylethanolamine (18:0/18:4(5Z,9Z,12Z,15Z)) [cytosol] → ADP [cytosol] + H+ [cytosol] + phosphatidylethanolamine (18:0/18:4(5Z,9Z,12Z,15Z)) [extra-organism] + Phosphate [cytosol]
   Genes: CRv4_Au5.s12.g3783.t1 or CRv4_Au5.s12.g3784.t1 or CRv4_Au5.s16.g6192.t1

42. Aminophospholipid translocase (pe18111Z1819Z), extracellular
   ATP [cytosol] + H2O [cytosol] + phosphatidylethanolamine (18:1(11Z)/18:1(9Z)) [cytosol] → ADP [cytosol] + H+ [cytosol] + phosphatidylethanolamine (18:1(11Z)/18:1(9Z)) [extra-organism] + Phosphate [cytosol]
   Genes: CRv4_Au5.s12.g3783.t1 or CRv4_Au5.s12.g3784.t1 or CRv4_Au5.s16.g6192.t1

43. Aminophospholipid translocase (pe18111Z1829Z12Z), extracellular
   ATP [cytosol] + H2O [cytosol] + phosphatidylethanolamine (18:1(11Z)/18:2(9Z,12Z)) [cytosol] → ADP [cytosol] + H+ [cytosol] + phosphatidylethanolamine (18:1(11Z)/18:2(9Z,12Z)) [extra-organism] + Phosphate [cytosol]
   Genes: CRv4_Au5.s12.g3783.t1 or CRv4_Au5.s12.g3784.t1 or CRv4_Au5.s16.g6192.t1

44. Aminophospholipid translocase (pe18111Z1835Z9Z12Z), extracellular
   ATP [cytosol] + H2O [cytosol] + phosphatidylethanolamine (18:1(11Z)/18:3(5Z,9Z,12Z)) [cytosol] → ADP [cytosol] + H+ [cytosol] + phosphatidylethanolamine (18:1(11Z)/18:3(5Z,9Z,12Z)) [extra-organism] + Phosphate [cytosol]
   Genes: CRv4_Au5.s12.g3783.t1 or CRv4_Au5.s12.g3784.t1 or CRv4_Au5.s16.g6192.t1

45. Aminophospholipid translocase (pe18111Z1845Z9Z12Z15Z), extracellular
   ATP [cytosol] + H2O [cytosol] + phosphatidylethanolamine (18:1(11Z)/18:4(5Z,9Z,12Z,15Z)) [cytosol] → ADP [cytosol] + H+ [cytosol] + phosphatidylethanolamine (18:1(11Z)/18:4(5Z,9Z,12Z,15Z)) [extra-organism] + Phosphate [cytosol]
   Genes: CRv4_Au5.s12.g3783.t1 or CRv4_Au5.s12.g3784.t1 or CRv4_Au5.s16.g6192.t1

46. Aminophospholipid translocase (pe1819Z1819Z), extracellular
   ATP [cytosol] + H2O [cytosol] + phosphatidylethanolamine (18:1(9Z)/18:1(9Z)) [cytosol] → ADP [cytosol] + H+ [cytosol] + phosphatidylethanolamine (18:1(9Z)/18:1(9Z)) [extra-organism] + Phosphate [cytosol]
   Genes: CRv4_Au5.s12.g3783.t1 or CRv4_Au5.s12.g3784.t1 or CRv4_Au5.s16.g6192.t1

47. Aminophospholipid translocase (pe1819Z1829Z12Z), extracellular
   ATP [cytosol] + H2O [cytosol] + phosphatidylethanolamine (18:1(9Z)/18:2(9Z,12Z)) [cytosol] → ADP [cytosol] + H+ [cytosol] + phosphatidylethanolamine (18:1(9Z)/18:2(9Z,12Z)) [extra-organism] + Phosphate [cytosol]
   Genes: CRv4_Au5.s12.g3783.t1 or CRv4_Au5.s12.g3784.t1 or CRv4_Au5.s16.g6192.t1

48. Aminophospholipid translocase (pe1819Z1835Z9Z12Z), extracellular
   ATP [cytosol] + H2O [cytosol] + phosphatidylethanolamine (18:1(9Z)/18:3(5Z,9Z,12Z)) [cytosol] → ADP [cytosol] + H+ [cytosol] + phosphatidylethanolamine (18:1(9Z)/18:3(5Z,9Z,12Z)) [extra-organism] + Phosphate [cytosol]
   Genes: CRv4_Au5.s12.g3783.t1 or CRv4_Au5.s12.g3784.t1 or CRv4_Au5.s16.g6192.t1

49. Aminophospholipid translocase (pe1819Z1845Z9Z12Z15Z), extracellular
   ATP [cytosol] + H2O [cytosol] + phosphatidylethanolamine (18:1(9Z)/18:4(5Z,9Z,12Z,15Z)) [cytosol] → ADP [cytosol] + H+ [cytosol] + phosphatidylethanolamine (18:1(9Z)/18:4(5Z,9Z,12Z,15Z)) [extra-organism] + Phosphate [cytosol]
   Genes: CRv4_Au5.s12.g3783.t1 or CRv4_Au5.s12.g3784.t1 or CRv4_Au5.s16.g6192.t1

50. Aminophospholipid translocase (pe1829Z12Z1835Z9Z12Z), extracellular
   ATP [cytosol] + H2O [cytosol] + phosphatidylethanolamine (18:2(9Z,12Z)/18:3(5Z,9Z,12Z)) [cytosol] → ADP [cytosol] + H+ [cytosol] + phosphatidylethanolamine (18:2(9Z,12Z)/18:3(5Z,9Z,12Z)) [extra-organism] + Phosphate [cytosol]
   Genes: CRv4_Au5.s12.g3783.t1 or CRv4_Au5.s12.g3784.t1 or CRv4_Au5.s16.g6192.t1

51. Aminophospholipid translocase (pg18111Z160), extracellular
   ATP [cytosol] + H2O [cytosol] + Phosphatidylglycerol (1-(11Z)-octadecenoyl,2-hexadecanoyl, 18:1(11Z)/16:0) [cytosol] → ADP [cytosol] + H+ [cytosol] + Phosphatidylglycerol (1-(11Z)-octadecenoyl,2-hexadecanoyl, 18:1(11Z)/16:0) [extra-organism] + Phosphate [cytosol]
   Genes: CRv4_Au5.s12.g3783.t1 or CRv4_Au5.s12.g3784.t1 or CRv4_Au5.s16.g6192.t1

52. Aminophospholipid translocase (pg1819Z160), extracellular
   ATP [cytosol] + H2O [cytosol] + Phosphatidylglycerol (1-(9Z)-octadecenoyl,2-hexadecanoyl, 18:1(9Z)/16:0) [cytosol] → ADP [cytosol] + H+ [cytosol] + Phosphatidylglycerol (1-(9Z)-octadecenoyl,2-hexadecanoyl, 18:1(9Z)/16:0) [extra-organism] + Phosphate [cytosol]
   Genes: CRv4_Au5.s12.g3783.t1 or CRv4_Au5.s12.g3784.t1 or CRv4_Au5.s16.g6192.t1

53. Aminophospholipid translocase (pgp18111Z160), extracellular
   ATP [cytosol] + H2O [cytosol] + Phosphatidylglycerophosphate (1-(11Z)-octadecenoyl,2-hexadecanoyl, 18:1(11Z)/16:0) [cytosol] → ADP [cytosol] + H+ [cytosol] + Phosphatidylglycerophosphate (1-(11Z)-octadecenoyl,2-hexadecanoyl, 18:1(11Z)/16:0) [extra-organism] + Phosphate [cytosol]
   Genes: CRv4_Au5.s12.g3783.t1 or CRv4_Au5.s12.g3784.t1 or CRv4_Au5.s16.g6192.t1

54. Aminophospholipid translocase (pgp1819Z160), extracellular
   ATP [cytosol] + H2O [cytosol] + Phosphatidylglycerophosphate (1-(9Z)-octadecenoyl,2-hexadecanoyl, 18:1(9Z)/16:0) [cytosol] → ADP [cytosol] + H+ [cytosol] + Phosphatidylglycerophosphate (1-(9Z)-octadecenoyl,2-hexadecanoyl, 18:1(9Z)/16:0) [extra-organism] + Phosphate [cytosol]
   Genes: CRv4_Au5.s12.g3783.t1 or CRv4_Au5.s12.g3784.t1 or CRv4_Au5.s16.g6192.t1

55. phosphate transport, extracellular
   H+ [extra-organism] + Phosphate [extra-organism] ⇌ H+ [cytosol] + Phosphate [cytosol]
   Genes: CRv4_Au5.s16.g6787.t1 or CRv4_Au5.s16.g6789.t1 or CRv4_Au5.s2.g8307.t1 or CRv4_Au5.s2.g9694.t1

56. D-ribose transport via diffusion
   D-Ribose [extra-organism] ⇌ D-Ribose [cytosol]

57. Selenite transport via diffusion, cytosol
   Selenite [extra-organism] ⇌ Selenite [cytosol]

58. Sulfate:Na+ symporter, extracellular
   Sodium [extra-organism] + Sulfate [extra-organism] ⇌ Sodium [cytosol] + Sulfate [cytosol]
   Genes: CRv4_Au5.s3.g10363.t1

59. sulfate transport, extracellular
   H+ [extra-organism] + Sulfate [extra-organism] ⇌ H+ [cytosol] + Sulfate [cytosol]
   Genes: CRv4_Au5.s17.g7510.t1

60. succinate transport via diffusion
   Succinate [extra-organism] ⇌ Succinate [cytosol]

61. nucleobase transport, tegafur (extracellular)
   Tegafur [extra-organism] ⇌ Tegafur [cytosol]
   Genes: CRv4_Au5.s10.g312.t1 or CRv4_Au5.s10.g494.t1 or CRv4_Au5.s10.g498.t1 or CRv4_Au5.s6.g13513.t1 or CRv4_Au5.s22.g9816.t1 or CRv4_Au5.s46.g11917.t1

62. nucleobase transport, thioguanine (extracellular)
   Thioguanine [extra-organism] ⇌ Thioguanine [cytosol]
   Genes: CRv4_Au5.s10.g312.t1 or CRv4_Au5.s10.g494.t1 or CRv4_Au5.s10.g498.t1 or CRv4_Au5.s6.g13513.t1 or CRv4_Au5.s22.g9816.t1 or CRv4_Au5.s46.g11917.t1

63. Thiosulfate transport, extracellular
   Thiosulfate [extra-organism] ⇌ Thiosulfate [cytosol]

64. Urate permease
   H+ [extra-organism] + Urate [extra-organism] ⇌ H+ [cytosol] + Urate [cytosol]
   Genes: CRv4_Au5.s10.g312.t1 or CRv4_Au5.s10.g313.t1 or CRv4_Au5.s10.g494.t1 or CRv4_Au5.s10.g498.t2

65. Urea active transporter, extracellular
   Sodium [extra-organism] + Urea [extra-organism] ⇌ Sodium [cytosol] + Urea [cytosol]
   Genes: CRv4_Au5.s17.g7115.t1 or CRv4_Au5.s8.g14669.t1 or CRv4_Au5.s8.g14670.t1